Reaction: 1-aminocyclopropane-1-carboxylate (MNXM1128) [side 1] = 1-aminocyclopropane-1-carboxylate (MNXM1128) [side 2]
Mass and charge balanced. Transport between compartments.
Compounds:
- 1-aminocyclopropane-1-carboxylate (MNXM1128; chebi:58360), C4H7NO2, charge 0, SMILES [NH3+]C1(C(=O)[O-])CC1

The same reaction in each source database:
- BiGG: 1-Aminocyclopropane-1-carboxylate [chloroplast] = 1-Aminocyclopropane-1-carboxylate [cytosol]
- BiGG: 1-Aminocyclopropane-1-carboxylate [mitochondrion] = 1-Aminocyclopropane-1-carboxylate [cytosol]
- ModelSEED: 1-Aminocyclopropane-1-carboxylate [inside] = 1-Aminocyclopropane-1-carboxylate [outside]

Names: 1-Aminocyclopropane-1-carboxylate transport, chloroplast; 1-Aminocyclopropane-1-carboxylate transport, mitochondria; 1-Aminocyclopropane-1-carboxylate transport; R_1ACPCth; R_1ACPCtm

Source identifiers: BiGG 1ACPCth, BiGG 1ACPCtm, ModelSEED rxn34345, ModelSEED rxn34474
MetaNetX MNXR94696
